EC 2.7.7.65: diguanylate cyclase

Other names: DGC
Class: Transferases (EC 2.-.-.-) > Transferring phosphorus-containing groups (EC 2.7.-.-) > Nucleotidyltransferases (EC 2.7.7.-)
Reaction catalysed:
- 2 GTP = 3',3'-c-di-GMP + 2 diphosphate
Rhea reactions: 2 GTP = 3',3'-c-di-GMP + 2 diphosphate (RHEA:24898)
Comments:
- Can be activated by BeF3, a phosphoryl mimic, which results in dimerization.
- Dimerization is required but is not sufficient for diguanylate-cyclase activity.
- Cyclic di-3',5'-guanylate is an intracellular signaling molecule that controls motility and adhesion in bacterial cells; it was first identified as having a positive allosteric effect on EC 2.4.1.12.
Cofactors recorded on its proteins: Mg(2+) (50), heme (6), Mn(2+) (1)
Pathways recorded on its proteins:
- Purine metabolism; 3',5'-cyclic di-GMP biosynthesis (42)
- Glycan metabolism; bacterial cellulose biosynthesis (11)

Swiss-Prot proteins (55 in 29 organisms):
- Bacillus subtilis (strain 168): dgcK (P54595), dgcP (O34325), dgcW (O34311)
- Bordetella bronchiseptica (strain ATCC BAA-588 / NCTC 13252 / RB50) (Alcaligenes bronchisepticus): bdcA (A0A0H3LVU7), bdcB (A0A0H3LSV1)
- Capnocytophaga granulosa (strain ATCC 51502 / DSM 11449 / JCM 8566 / LMG 16022 / NCTC 12948 / B0611): cdnE (A0A381HBN1)
- Caulobacter vibrioides (strain ATCC 19089 / CIP 103742 / CB 15) (Caulobacter crescentus): pleD (Q9A5I5)
- Caulobacter vibrioides (strain NA1000 / CB15N) (Caulobacter crescentus): pleD (B8GZM2)
- Elizabethkingia meningoseptica (Chryseobacterium meningosepticum): cdnE01 (P0DSP2)
- Escherichia albertii: cdnB (P0DXA3)
- Escherichia coli (strain K12): cdgI (P76236), dgcC (P0AAP1), dgcE (P38097), dgcF (P76147), dgcI (P75801), dgcJ (P76237), dgcM (P77302), dgcN (P46139), dgcP (P76245), dgcQ (P76330), dgcT (P75908), dgcZ (P31129), dosC (P0AA89), pdeI (P75800)
- Escherichia coli (strain UTI89 / UPEC): dgcQ (Q1RAI4)
- Escherichia coli O157:H7: dgcF (Q8XAZ4), dgcI (Q8X6V3), dgcM (Q8X8Q3), dgcQ (Q8XB92), dosC (P0AA90)
- Escherichia coli O6:H1 (strain CFT073 / ATCC 700928 / UPEC): dgcC (P0AAP2), dgcQ (Q8FGJ7)
- Flavobacteriaceae sp. genome_bin_11: cdnE (P0DUE2)
- Lachnospiraceae bacterium (strain RUG226): cdnE (P0DUE3)
- Pseudomonas aeruginosa (strain ATCC 15692 / DSM 22644 / CIP 104116 / JCM 14847 / LMG 12228 / 1C / PRS 101 / PAO1): dgcP (Q9HT84), mucR (Q9I310), tpbB (Q9I4L5)
- Pseudomonas aeruginosa (strain UCBPP-PA14): dgcP (A0A0H2ZJS2), tpbB (A0A0H2Z7X0)
- Roseivirga ehrenbergii (strain DSM 102268 / JCM 13514 / KCTC 12282 / NCIMB 14502 / KMM 6017): cdnG (A0A150XSC5)
- Salmonella choleraesuis (strain SC-B67): dgcQ (Q57N14)
- Salmonella paratyphi A (strain ATCC 9150 / SARB42): dgcQ (Q5PLI4)
- Salmonella typhi: dgcQ (Q8Z5R0)
- Salmonella typhimurium (strain LT2 / SGSC1412 / ATCC 700720): dgcQ (Q8ZNT5)
- Shewanella oneidensis (strain ATCC 700550 / JCM 31522 / CIP 106686 / LMG 19005 / NCIMB 14063 / MR-1): dgcS (Q8EGF8)
- Shigella boydii serotype 4 (strain Sb227): dosC (Q320T0)
- Shigella dysenteriae serotype 1 (strain Sd197): dgcQ (Q32HJ0)
- Shigella flexneri: dgcQ (Q83KM9), dosC (Q83KV7)
- Shigella flexneri serotype 5b (strain 8401): dosC (Q0T466)
- Shigella sonnei (strain Ss046): dgcQ (Q3Z0N3), dosC (Q3Z1N3)
- Treponema denticola (strain ATCC 35405 / DSM 14222 / CIP 103919 / JCM 8153 / KCTC 15104): dgcA (Q73RG3)
- Vibrio cholerae serotype O1 (strain ATCC 39315 / El Tor Inaba N16961): vdcA (Q9KKZ4)
- Vibrio cholerae serotype O1 (strain ATCC 39541 / Classical Ogawa 395 / O395): VC0395_0300 (A0A0H3AFM6)
